Organisms with evidence: Sphingomonas sp. SYK6, Arabidopsis thaliana
Source: MetaCyc

Reaction steps:
1. sinapate + coenzyme A + ATP => sinapoyl-CoA + AMP + diphosphate (EC 6.2.1.12)
   enzyme: sinapate coenzyme A ligase, gene not recorded
   enzyme: sinapoyl-CoA synthetase [Sphingomonas sp. SYK6], encoded by ferA (Q8RR27)
   enzyme: 4-coumarate--CoA ligase [Arabidopsis thaliana], encoded by 4CL5
2. D-glucarate + sinapoyl-CoA => O-sinapoylglucarate + coenzyme A (EC 2.3.1.131)
   enzyme: sinapoyl-CoA: glucarate sinapoyltransferase, gene not recorded; activated by EDTA
3. H+ + sinapoyl-CoA + D-glucaro-1,5-lactone => O-sinapoylglucarolactone + coenzyme A (EC 2.3.1.132)
   enzyme: sinapoyl-CoA: glucarolactone sinapoyltransferase, gene not recorded; activated by L-dithiothreitol
   follows step 1
4. 1-O-sinapoyl-β-D-glucose + D-glucarate => O-sinapoylglucarate + D-glucopyranose (EC 2.3.1.-)
   enzyme: glucarate sinapoyltransferase (acyl-glucose dependent), gene not recorded (protein glucarate acyltransferase (acyl-glucose dependent))

Genes (2): ferA, 4CL5

Pathway name: hydroxycinnamate sugar acid ester biosynthesis

Identifier: PWY-7461
Pathway class: Cinnamate Biosynthesis
Linked pathways: 1-O-sinapoyl-β-D-glucose -> sinapate ester biosynthesis
Expected taxonomic range: Magnoliopsida
Expected taxonomic range: Magnoliopsida
